Reaction: NAD+ + 6-Deoxy-D-sorbitol <-> NADH + H+ + 6-Deoxy-D-fructose (SABIO-RK)

Ovis aries: L-iditol 2-dehydrogenase (EC 1.1.1.14).
  NAD+ + 6-Deoxy-D-sorbitol => 6-Deoxy-D-fructose + H+ + NADH; rate law Substrate inhibition; pH 8, 30 °C; concentration(NAD+) 0.002 M, kcat 4.567 ± 0.1333 s^-1, Ki(6-Deoxy-D-sorbitol) 0.02 M, concentration(6-Deoxy-D-sorbitol) 0 to 0.0096 M, kcat/Km(6-Deoxy-D-sorbitol) 1.142e+04 ± 333.3 M^-1 s^-1, Km(6-Deoxy-D-sorbitol) 0.00048 ± 6e-05 M